# Musk
Organism: Mus musculus
Protein name: Muscle, skeletal receptor tyrosine-protein kinase

Ligands in cell-cell communication lists:
- Agrn (Agrin): listed by Baccin 2020, Cain 2020, CellTalkDB, ConnectomeDB2025, LIANA mouse consensus, NicheNet v1, Skelly 2018; inferred from the human pair; ecm ligand; curators' verdict: not expressed; PMID 8653787
- Colq (Acetylcholinesterase collagenic tail peptide): listed by Baccin 2020, Cain 2020, CellTalkDB, ConnectomeDB2025, LIANA mouse consensus, OmniPath ligrecextra, Skelly 2018; inferred from the human pair; other ligand; curators' verdict: not expressed; PMID 15159418
- Wnt11 (Protein Wnt-11): listed by CellTalkDB, ConnectomeDB2025, LIANA mouse consensus, NicheNet v1; predicted; PMID 22309736
- Bmp4 (Bone morphogenetic protein 4): listed by CellTalkDB, ConnectomeDB2025; inferred from the human pair; PMID 27601729
- Wnt9a (Protein Wnt-9a): listed by ConnectomeDB2025, NicheNet v1; predicted; PMID 22309736
- Il6 (Interleukin-6): listed by LIANA mouse consensus
- M0QWP1: listed by OmniPath ligrecextra; stimulation; PMID 8653787, 23331499, 37252960, 18848351
- Wnt4 (Protein Wnt-4): listed by CellTalkDB; PMID 22253844